MNXR180184: RXN-7679

Reaction: chlorophyll a + O2 + NADPH = 7-hydroxy-chlorophyll a + NADP(+) + H2O
Not balanced or not checked.
Compounds:
- chlorophyll a (MNXM1108239; chebi:18230), C55H72MgN4O5, charge 0, SMILES C=CC1=C2C=C3C(C)=C(CC)C4=[N+]3[Mg-2]35N2C(=C1C)C=C1[C@@H](C)[C@H](CCC(=O)OC/C=C(\C)CCC[C@H](C)CCC[C@H](C)CCCC(C)C)C(=[N+]13)C1=C2C(=C(C)C(=C4)N25)C(=O)[C@@H]1C(=O)OC
- O2 (MNXM735438; chebi:15379), O2, charge 0, SMILES O=O
- NADPH (MNXM738702; chebi:57783), C21H26N7O17P3, charge -4, SMILES NC(=O)C1=CN([C@@H]2O[C@H](COP(=O)([O-])OP(=O)([O-])OC[C@H]3O[C@@H](N4C=NC5=C4N=CN=C5N)[C@H](OP(=O)([O-])[O-])[C@@H]3O)[C@@H](O)[C@H]2O)C=CC1
- 7-hydroxy-chlorophyll a (MNXM489413; seedM:cpd29945)
- NADP(+) (MNXM5; chebi:58349), C21H25N7O17P3, charge -3, SMILES NC(=O)C1=CC=C[N+]([C@@H]2O[C@H](COP(=O)([O-])OP(=O)([O-])OC[C@H]3O[C@@H](N4C=NC5=C4N=CN=C5N)[C@H](OP(=O)([O-])[O-])[C@@H]3O)[C@@H](O)[C@H]2O)=C1
- H2O (WATER; mnx:WATER), H2O, charge 0, SMILES [H]O[H]

The same reaction in each source database:
- ModelSEED rxn32540 (RXN-7679; rxn1275_p): H2O + NADP + 7-hydroxy-chlorophyll a = NADPH + O2 + H+ + Chlorophyll a
- ModelSEED rxn32544 (RXN-7679; rxn1275_c): H2O + NADP + 7-hydroxy-chlorophyll a = NADPH + O2 + H+ + Chlorophyll a
